Pathway figure: Outside-in signaling in the bacterial response to surfaces
Paper: Biofilms 2018: a Diversity of Microbes and Mechanisms. Clay Fuqua, et al. J Bacteriol. 2019 Sep 15;201(18):e00118-19. PMC6707918, F2

Caption: Outside-in signaling in the bacterial response to surfaces. How is an external surface signal transmitted intracellularly to increase levels of cyclic-di-GMP to promote biofilm formation? O’Toole and colleagues proposed a signaling pathway which requires a cell surface-associated protein, components of the type 4 pilus machinery, and a cyclic-di-GMP synthesis enzyme that promote a robust switch to a sessile lifestyle. (Courtesy of Shanice Webster and George O’Toole, reproduced with permission.)
